Enzyme: DUSP4
Organism: Homo sapiens
Modification: dephosphorylation
Protein name: Dual specificity protein phosphatase 4

Substrates and sites (the sources may list a subunit or partner of the modifying enzyme):
1. MAPK1: Thr185 [SIGNOR; PMID 7535768]; Tyr187 [SIGNOR; PMID 7535768]
2. MAPK3: Thr202 [DEPOD, SIGNOR; PMID 7535768]; Tyr204 [DEPOD, SIGNOR; PMID 7535768]